One subsystem of iEC1372_W3110, a genome-scale metabolic model of Escherichia coli str. K-12 substr. W3110: 12 reactions and 15 genes.
The model file names no subsystems; reactions are grouped by the subsystem or pathway that their identifiers have in BiGG, VMH, KEGG or MetaCyc, so a group may be only a fragment of its pathway.

1. Glucose 6-phosphate dehydrogenase, EC 1.1.1.363, 1.1.1.49
   D-Glucose 6-phosphate + NADP+ <=> 6-phospho-D-glucono-1,5-lactone + H+ + NADPH  (cytosol)
   Genes: Y7U_RS09725

2. 6-phosphogluconolactonase, EC 3.1.1.31
   6-phospho-D-glucono-1,5-lactone + H2O => 6-Phospho-D-gluconate + H+  (cytosol)
   Genes: Y7U_RS03990

3. 6-phosphogluconate dehydratase, EC 4.2.1.12
   6-Phospho-D-gluconate => 2-Dehydro-3-deoxy-D-gluconate 6-phosphate + H2O  (cytosol)
   Genes: Y7U_RS09720

4. 2-dehydro-3-deoxy-phosphogluconate aldolase, EC 4.1.2.14, 4.1.2.55
   2-Dehydro-3-deoxy-D-gluconate 6-phosphate => Glyceraldehyde 3-phosphate + Pyruvate  (cytosol)
   Genes: Y7U_RS09715

5. Transketolase, EC 2.2.1.1
   D-Erythrose 4-phosphate + D-Xylulose 5-phosphate <=> D-Fructose 6-phosphate + Glyceraldehyde 3-phosphate  (cytosol)
   Genes: Y7U_RS15230 or Y7U_RS12845

6. Transaldolase, EC 2.2.1.2
   Glyceraldehyde 3-phosphate + Sedoheptulose 7-phosphate <=> D-Erythrose 4-phosphate + D-Fructose 6-phosphate  (cytosol)
   Genes: Y7U_RS12840 or Y7U_RS00045

7. Sedoheptulose 1,7-bisphosphate D-glyceraldehyde-3-phosphate-lyase, EC 4.1.2.13
   Sedoheptulose 1,7-bisphosphate <=> Dihydroxyacetone phosphate + D-Erythrose 4-phosphate  (cytosol)
   Genes: Y7U_RS15185

8. Transketolase, EC 2.2.1.1
   Alpha-D-Ribose 5-phosphate + D-Xylulose 5-phosphate <=> Glyceraldehyde 3-phosphate + Sedoheptulose 7-phosphate  (cytosol)
   Genes: Y7U_RS15230 or Y7U_RS12845

9. Phosphofructokinase (s7p), EC 2.7.1.11
   ATP + Sedoheptulose 7-phosphate => ADP + H+ + Sedoheptulose 1,7-bisphosphate  (cytosol)
   Genes: Y7U_RS17460

10. Phosphogluconate dehydrogenase, EC 1.1.1.44, 1.1.1.351
   6-Phospho-D-gluconate + NADP+ => CO2 + NADPH + D-Ribulose 5-phosphate  (cytosol)
   Genes: Y7U_RS10610

11. Ribulose 5-phosphate 3-epimerase, EC 5.1.3.1
   D-Ribulose 5-phosphate <=> D-Xylulose 5-phosphate  (cytosol)
   Genes: Y7U_RS22370 or Y7U_RS20270

12. Ribose-5-phosphate isomerase, EC 5.3.1.6
   Alpha-D-Ribose 5-phosphate <=> D-Ribulose 5-phosphate  (cytosol)
   Genes: Y7U_RS15130 or Y7U_RS21275

Genes: Y7U_RS09720, Y7U_RS09715, Y7U_RS15185, Y7U_RS09725, Y7U_RS10610, Y7U_RS03990, Y7U_RS17460, Y7U_RS22370, Y7U_RS20270, Y7U_RS15130, Y7U_RS21275, Y7U_RS15230, Y7U_RS12845, Y7U_RS12840, Y7U_RS00045

Subsystem: Pentose phosphate pathway